Relations of Homo sapiens beta-D-galactosyl-1,3-(N-acetyl-beta-D-glucosaminyl-1,6)-N-acetyl-D-galactosaminyl group in Recon X, through Pathway Commons
Pathway Commons derived these pairs by rule from the database's reactions. Any PMIDs belong to those reactions, and may not test the pair.

beta-D-galactosyl-1,3-(N-acetyl-beta-D-glucosaminyl-1,6)-N-acetyl-D-galactosaminyl group is produced from UDP-N-acetyl-alpha-D-glucosamine(2-) [PMID 9915862, 10753916]; beta-D-galactosyl-(1->3)-N-acetyl-D-galactosaminyl group [PMID 9915862, 10753916].
beta-D-galactosyl-1,3-(N-acetyl-beta-D-glucosaminyl-1,6)-N-acetyl-D-galactosaminyl group is used to produce UDP(3-) [PMID 10430883]; cytidine 5'-monophosphate(2-) [PMID 7901202, 8027041, 8288606, 8920913, 10504389].
beta-D-galactosyl-1,3-(N-acetyl-beta-D-glucosaminyl-1,6)-N-acetyl-D-galactosaminyl group reacts with CMP-N-acetyl-beta-neuraminate(2-) [PMID 7901202, 8027041, 8288606, 8920913, 10504389]; UDP-N-acetyl-alpha-D-glucosamine(2-) [PMID 10430883].